LGALS8 (lectin, galactoside-binding, soluble, 8)
Signalling relations curated in SPIKE. Organism: Homo sapiens.

Interacts with: TGIF1 [PMID 18511908]; CALCOCO2 (Y2H) [PMID 16189514, 17145710]; ITGB1 (IP) [PMID 16189514]